Curated chemical-gene interactions, Comparative Toxicogenomics Database
Organism: Rattus norvegicus

The compound results in increased expression of protein:
- Sod1, Vegfa, Vim (PMID 17485853)
- Casp3 (PMID 31721048)
- Ccl5 (PMID 39357784)
- Ccna2 (PMID 8550827)
- Rela (PMID 38729282)
- Tnf (PMID 27203204)

The compound results in decreased expression of protein:
- Egf, Ntrk2, Vegfa (PMID 39357784)
- Gata4, Nkx2-5 (PMID 27203204)
- Nfe2l2 (PMID 38729282)

The compound results in increased expression of mRNA:
- Il10, Il1b, Il6 (PMID 38729282)
- Bax (PMID 31721048)
- Ccna2 (PMID 8550827)

The compound results in decreased expression of mRNA:
- Gata4, Nkx2-5 (PMID 27203204)
- Mt1a (PMID 19641857)
- Tlr2 (PMID 38729282)

The compound results in decreased activity of protein:
- Ache, Cat (PMID 38729282)
- Bche (PMID 16442260)

The compound analog results in increased expression of protein:
- Grin1, Timp1 (PMID 20406136)

The compound analog binds to protein:
- Cacna2d1 (PMID 16380257)

The compound results in increased activity of protein:
- Gpt (PMID 33788065)

The compound analog results in decreased expression of protein:
- Mmp9 (PMID 20406136)

The compound analog results in increased expression of mRNA:
- Timp1 (PMID 20406136)

The compound results in increased phosphorylation of protein:
- Tp53 (PMID 13679428)

Interactions in context:
- Folic Acid inhibits the reaction [the compound inhibits the reaction [ALB protein binds to Bilirubin]] (PMID 33788065)
- the compound inhibits the reaction [ALB protein binds to Bilirubin] (PMID 33788065)
- the compound promotes the reaction [ATF1 protein binds to CCNA2 promoter] (PMID 8550827)
- Folic Acid inhibits the reaction [the compound results in increased expression of BAX mRNA] (PMID 31721048)
- Folic Acid inhibits the reaction [the compound results in decreased activity of BCHE protein] (PMID 16442260)
- Folic Acid affects the reaction [[the compound co-treated with Sodium Glutamate] affects the expression of BCL2 mRNA] (PMID 22169520)
- Folic Acid affects the reaction [[the compound co-treated with Sodium Glutamate] affects the expression of BCL2 protein] (PMID 22169520)
- [the compound co-treated with Sodium Glutamate] affects the expression of BCL2 mRNA (PMID 22169520)
- [the compound co-treated with Sodium Glutamate] affects the expression of BCL2 protein (PMID 22169520)
- Folic Acid inhibits the reaction [the compound results in increased expression of CASP3 protein] (PMID 31721048)
- the compound inhibits the reaction [Folic Acid results in increased activity of CBS protein] (PMID 31721048)
- Ibuprofen inhibits the reaction [the compound results in increased expression of CCL5 protein] (PMID 39357784)
- Dactinomycin inhibits the reaction [the compound results in increased expression of CCNA2 mRNA] (PMID 8550827)
- Particulate Matter promotes the reaction [the compound results in decreased expression of GATA4 protein] (PMID 27203204)
- Folic Acid inhibits the reaction [the compound results in increased activity of GPT protein] (PMID 33788065)
- [Alloxan co-treated with the compound] inhibits the reaction [Glucose results in increased secretion of INS1 protein] (PMID 27317948)
- the compound inhibits the reaction [Glucose results in increased secretion of INS1 protein] (PMID 27317948)
- Dizocilpine Maleate inhibits the reaction [the compound analog results in decreased expression of and results in decreased activity of MMP1 protein] (PMID 20406136)
- the compound analog results in decreased expression of and results in decreased activity of MMP1 protein (PMID 20406136)
- Dizocilpine Maleate inhibits the reaction [the compound analog results in decreased expression of MMP9 protein] (PMID 20406136)
- [Folic Acid co-treated with Zinc] inhibits the reaction [the compound results in decreased expression of MT1A mRNA] (PMID 19641857)
- Folic Acid inhibits the reaction [the compound results in decreased expression of MT1A mRNA] (PMID 19641857)
- Zinc inhibits the reaction [the compound results in decreased expression of MT1A mRNA] (PMID 19641857)
- the compound inhibits the reaction [Folic Acid results in increased activity of MTR protein] (PMID 31721048)
- Particulate Matter promotes the reaction [the compound results in decreased expression of NKX2-5 protein] (PMID 27203204)
- Rivastigmine inhibits the reaction [the compound results in decreased expression of NTRK2 protein] (PMID 39357784)
- Dizocilpine Maleate inhibits the reaction [the compound analog results in increased expression of TIMP1 mRNA] (PMID 20406136)
- Dizocilpine Maleate inhibits the reaction [the compound analog results in increased expression of TIMP1 protein] (PMID 20406136)
- Rivastigmine inhibits the reaction [the compound results in decreased expression of VEGFA protein] (PMID 39357784)

Effects on cell and tissue processes:
- Folic Acid inhibits the reaction [the compound results in increased alkaline phosphatase activity], in Plasma (PMID 33788065)
- the compound results in increased alkaline phosphatase activity, in Plasma (PMID 33788065)
- Dizocilpine Maleate inhibits the reaction [the compound results in increased apoptotic process], in Retinal Ganglion Cells (PMID 15046867)
- Folic Acid inhibits the reaction [[the compound co-treated with Sodium Glutamate] results in increased apoptotic process] (PMID 22169520)
- [the compound co-treated with Sodium Glutamate] results in increased apoptotic process (PMID 22169520)
- the compound results in increased apoptotic process, in Retinal Ganglion Cells (PMID 15046867)
- the compound results in increased apoptotic process, in Myocardium (PMID 27203204)
- [Particulate Matter co-treated with the compound] results in increased apoptotic process, in Myocardium (PMID 27203204)
- Pentazocine inhibits the reaction [the compound results in increased apoptotic process], in Retinal Ganglion Cells (PMID 15046867)
- Folic Acid inhibits the reaction [[the compound affects bilirubin transport] which results in increased abundance of Bilirubin], in Blood (PMID 33788065)
- the compound affects bilirubin transport, in Blood (PMID 33788065)
- [the compound affects bilirubin transport] which results in increased abundance of Bilirubin, in Blood (PMID 33788065)
- Alloxan promotes the reaction [the compound results in increased cell death], in Insulin-Secreting Cells, Cell Line, Tumor (PMID 27317948)
- [CAT protein co-treated with SOD1 protein] inhibits the reaction [Alloxan promotes the reaction [the compound results in increased cell death]], in Insulin-Secreting Cells, Cell Line, Tumor (PMID 27317948)
- CAT protein inhibits the reaction [Alloxan promotes the reaction [the compound results in increased cell death]], in Insulin-Secreting Cells, Cell Line, Tumor (PMID 27317948)
- CAT protein inhibits the reaction [the compound results in increased cell death], in Insulin-Secreting Cells, Cell Line, Tumor (PMID 27317948)
- CAT protein promotes the reaction [SOD1 protein inhibits the reaction [the compound results in increased cell death]], in Insulin-Secreting Cells, Cell Line, Tumor (PMID 27317948)
- the compound promotes the reaction [Alloxan results in increased cell death], in Insulin-Secreting Cells, Cell Line, Tumor (PMID 27317948)
- the compound results in increased cell death, in Insulin-Secreting Cells, Cell Line, Tumor (PMID 27317948)
- SOD1 protein affects the reaction [Alloxan promotes the reaction [the compound results in increased cell death]], in Insulin-Secreting Cells, Cell Line, Tumor (PMID 27317948)
- SOD1 protein inhibits the reaction [the compound results in increased cell death], in Insulin-Secreting Cells, Cell Line, Tumor (PMID 27317948)
- SOD1 protein promotes the reaction [CAT protein inhibits the reaction [the compound results in increased cell death]], in Insulin-Secreting Cells, Cell Line, Tumor (PMID 27317948)
- [Streptozocin results in increased detection of oxidative stress] which results in increased abundance of the compound, in Heart (PMID 32812462)
- the compound promotes the reaction [FGF2 protein results in increased DNA synthesis involved in DNA replication], in Aorta, Muscle, Smooth, Vascular, Cells, Cultured (PMID 8550827)
- the compound promotes the reaction [PDGFB protein results in increased DNA synthesis involved in DNA replication], in Aorta, Muscle, Smooth, Vascular, Cells, Cultured (PMID 8550827)
- the compound results in increased DNA synthesis involved in DNA replication, in Aorta, Muscle, Smooth, Vascular, Cells, Cultured (PMID 8550827)
- the compound affects glutathione metabolic process, in Heart (PMID 38729282)
- [the compound affects glutathione metabolic process] which results in decreased abundance of Glutathione, in Heart (PMID 38729282)
- [the compound co-treated with Folic Acid] affects glutathione metabolic process, in Cerebellum (PMID 31721048)
- [[the compound co-treated with Folic Acid] affects glutathione metabolic process] which results in increased abundance of Glutathione, in Cerebellum (PMID 31721048)
- the compound results in decreased glutathione peroxidase activity, in Heart (PMID 38729282)
- Polysaccharides inhibits the reaction [[sodium arsenite results in increased homocysteine biosynthetic process] which results in increased abundance of the compound], in Serum (PMID 31163222)
- [sodium arsenite results in increased homocysteine biosynthetic process] which results in increased abundance of the compound, in Serum (PMID 31163222)
- Succimer inhibits the reaction [[sodium arsenite results in increased homocysteine biosynthetic process] which results in increased abundance of the compound], in Serum (PMID 31163222)
- Atorvastatin inhibits the reaction [[Dietary Fats affects homocysteine metabolic process] which results in increased abundance of the compound], in Heart (PMID 32048413)
- [Dietary Fats affects homocysteine metabolic process] which results in increased abundance of the compound, in Heart (PMID 32048413)
- Folic Acid inhibits the reaction [[Methionine affects homocysteine metabolic process] which results in increased abundance of the compound], in Blood (PMID 17868882)
- Folic Acid inhibits the reaction [[phenylhydrazine affects homocysteine metabolic process] which results in increased abundance of the compound], in Plasma (PMID 33788065)
- geraniol inhibits the reaction [[Isoproterenol affects homocysteine metabolic process] which results in increased abundance of the compound], in Plasma (PMID 35608392)
- [Isoproterenol affects homocysteine metabolic process] which results in increased abundance of the compound, in Plasma (PMID 35608392, 38439645)
- mecobalamin inhibits the reaction [[Thioacetamide affects homocysteine metabolic process] which results in increased abundance of the compound], in Serum (PMID 38511258)
- mecobalamin inhibits the reaction [[Thioacetamide affects homocysteine metabolic process] which results in increased abundance of the compound], in Hippocampus (PMID 38511258)
- [Methionine affects homocysteine metabolic process] which results in increased abundance of the compound, in Blood (PMID 17868882)
- p-coumaric acid inhibits the reaction [[Isoproterenol affects homocysteine metabolic process] which results in increased abundance of the compound], in Plasma (PMID 38439645)
- [phenylhydrazine affects homocysteine metabolic process] which results in increased abundance of the compound, in Plasma (PMID 33788065)
- [Propylthiouracil results in increased homocysteine metabolic process] which results in increased abundance of the compound, in Thyroid Gland (PMID 39441382)
- [sodium arsenite affects homocysteine metabolic process] which results in increased abundance of the compound, in Serum (PMID 31199764)
- [Thioacetamide affects homocysteine metabolic process] which results in increased abundance of the compound, in Serum (PMID 38511258)
- [Thioacetamide affects homocysteine metabolic process] which results in increased abundance of the compound, in Hippocampus (PMID 38511258)
- Alloxan promotes the reaction [the compound results in increased hydrogen peroxide biosynthetic process], in Insulin-Secreting Cells, Cell Line, Tumor, Cytoplasm (PMID 27317948)
- CAT protein inhibits the reaction [Alloxan promotes the reaction [the compound results in increased hydrogen peroxide biosynthetic process]], in Insulin-Secreting Cells, Cell Line, Tumor, Cytoplasm (PMID 27317948)
- CAT protein inhibits the reaction [the compound results in increased hydrogen peroxide biosynthetic process], in Insulin-Secreting Cells, Cell Line, Tumor, Cytoplasm (PMID 27317948)
- the compound results in increased hydrogen peroxide biosynthetic process, in Insulin-Secreting Cells, Cell Line, Tumor, Cytoplasm (PMID 27317948)
- Folic Acid inhibits the reaction [the compound results in increased L-aspartate:2-oxoglutarate aminotransferase activity], in Plasma (PMID 33788065)
- the compound results in increased L-aspartate:2-oxoglutarate aminotransferase activity, in Plasma (PMID 33788065)
- Folic Acid inhibits the reaction [[the compound affects lipid catabolic process] which results in increased abundance of Malondialdehyde], in Cerebellum (PMID 31721048)
- the compound affects lipid catabolic process, in Cerebellum (PMID 31721048)
- [the compound affects lipid catabolic process] which results in increased abundance of Malondialdehyde, in Cerebellum (PMID 31721048)
- Folic Acid inhibits the reaction [[Nicotine results in increased positive regulation of homocysteine metabolic process] which results in increased abundance of the compound], in Plasma (PMID 29972271)
- [Nicotine results in increased positive regulation of homocysteine metabolic process] which results in increased abundance of the compound, in Plasma (PMID 29972271)
- Folic Acid inhibits the reaction [[the compound co-treated with Sodium Glutamate] results in increased positive regulation of NF-kappaB transcription factor activity] (PMID 22169520)
- [the compound co-treated with Sodium Glutamate] results in increased positive regulation of NF-kappaB transcription factor activity (PMID 22169520)
- Folic Acid inhibits the reaction [the compound results in increased protein oxidation], in Cerebellum (PMID 31721048)
- the compound results in increased protein oxidation, in Cerebellum (PMID 31721048)
- the compound results in increased reactive oxygen species metabolic process, in Serum (PMID 38729282)
- the compound results in increased reactive oxygen species metabolic process, in Heart (PMID 38729282)
- [the compound results in increased reactive oxygen species metabolic process] which results in increased abundance of Reactive Oxygen Species, in Serum (PMID 38729282)
- [the compound results in increased reactive oxygen species metabolic process] which results in increased abundance of Reactive Oxygen Species, in Heart (PMID 38729282)
- the compound results in increased regulation of cell size, in Myocytes, Cardiac (PMID 20351560)
- Rosiglitazone inhibits the reaction [the compound results in increased regulation of cell size], in Myocytes, Cardiac (PMID 20351560)
- [Loperamide affects regulation of homocysteine metabolic process] which results in increased abundance of the compound, in Serum (PMID 30597669)
- the compound results in increased regulation of organ growth, in Heart Ventricles (PMID 20351560)
- Rosiglitazone inhibits the reaction [the compound results in increased regulation of organ growth], in Heart Ventricles (PMID 20351560)
- the compound results in increased response to oxidative stress, in Heart (PMID 20351560)
- Rosiglitazone inhibits the reaction [the compound results in increased response to oxidative stress], in Heart (PMID 20351560)
- the compound results in decreased superoxide dismutase activity, in Heart (PMID 38729282)

Compound: Homocysteine (MeSH D006710)
